Possible Homo sapiens genes, matched automatically to the figure's text: IDO1, AHR, IL22

Caption: Schematic depiction of the host and microbial pathways of tryptophan utilization.3-IAld indicates indole-3-aldehyde; AhR, aryl hydrocarbon receptor; IDO1, indoleamine 2, 3-dioxygenase 1; IL-22, interleukin 22.The panel shows that tryptophan utilization via the IDO1 pathway leads to tolerance and activation of AhR by kynurenines. The panel also shows that tryptophan utilization by microbes leads to the generation of indole derivatives, including 3-IAld, with AhR agonistic activity that results in the production of IL-22 and colonization resistance. The 2 pathways thus converge on AhR that, in turn, may potentially regulate IDO1 and ignite a self-sustained AhR-IDO1 activation loop. Collectively, the host and microbial pathways of tryptophan utilization contribute to disease tolerance and homeostasis. Details and abbreviations are described in the text.
Paper: Tryptophan as a Central Hub for Host/Microbial Symbiosis. Monica Borghi, et al. Int J Tryptophan Res. 2020;13:1178646920919755. PMC7225782, F1
Pathway figure: Tryptophan as a Central Hub for Host/Microbial Symbiosis
